glycosylphosphatidylinositol phospholipase D
EC 3.1.4.50
Class: Hydrolases > Acting on ester bonds > Phosphoric-diester hydrolases
Systematic name: glycoprotein-phosphatidylinositol phosphatidohydrolase
Also called: GPI-PLD; glycoprotein phospholipase D; phosphatidylinositol phospholipase D; phosphatidylinositol-specific phospholipase D

Reaction
* 6-(alpha-D-glucosaminyl)-1-phosphatidyl-1D-myo-inositol + H2O = 6-(alpha-D-glucosaminyl)-1D-myo-inositol + 3-sn-phosphatidate

Reactions in KEGG
* Glycoprotein phosphatidylinositol + H2O <=> Phosphatidate + Glycoprotein inositol (R04149)
* G00144 + H2O <=> 6-(alpha-D-glucosaminyl)-1D-myo-inositol + Phosphatidate (R06623)
* 6-(alpha-D-Glucosaminyl)-1-phosphatidyl-1D-myo-inositol + H2O <=> 6-(alpha-D-Glucosaminyl)-1D-myo-inositol + Phosphatidate (R07398)

Substrates
* 6-(alpha-D-glucosaminyl)-1-phosphatidyl-1D-myo-inositol; H2O

Products
* 6-(alpha-D-glucosaminyl)-1D-myo-inositol; 3-sn-phosphatidate

Pathways
* Glycosylphosphatidylinositol (GPI)-anchor biosynthesis (map00563)
* Metabolic pathways (map01100)

Comment
* This enzyme is also active when O-4 of the glucosamine is substituted by carrying the oligosaccharide that can link a protein to the structure. It therefore cleaves proteins from the lipid part of the glycosylphosphatidylinositol (GPI) anchors, but does so by hydrolysis, whereas glycosylphosphatidylinositol diacylglycerol-lyase (EC 4.6.1.14) does so by elimination. It acts on plasma membranes only after solubilization of the substrate with detergents or solvents, but it may act on intracellular membranes.

Orthologs
* glycosylphosphatidylinositol phospholipase D (GPLD1, K01127): human GPLD1; budding yeast YJL132W

History
* EC 3.1.4.50 created 1990, modified 2002

References
* Low MG and Prasad AR. A phospholipase D specific for the phosphatidylinositol anchor of cell-surface proteins is abundant in plasma. Proc Natl Acad Sci U S A 85:980-4 (1988) PMID:3422494
* Malik AS and Low MG. Conversion of human placental alkaline phosphatase from a high Mr form to a low Mr form during butanol extraction. An investigation of the role of endogenous phosphoinositide-specific phospholipases. Biochem J 240:519-27 (1986) PMID:3028377
* Li JY et al. Structural features of GPI-specific phospholipase D revealed by proteolytic fragmentation and Ca2+ binding studies. J Biol Chem 269:28963-71 (1994) PMID:7961859
* Deeg MA et al. GPI-specific phospholipase D associates with an apoA-I- and apoA-IV-containing complex. J Lipid Res 42:442-51 (2001) PMID:11254757
